MNXR197054: ALG9 mannosyltransferase

Reaction: CPD-5167 + a dolichyl beta-D-mannosyl phosphate = CPD-5168 + H(+) + C80 dolichol phosphate
Mass and charge balanced.
Compounds:
- CPD-5167 (MNXM1364594; seedM:cpd24560), C144H238N2O57P2, charge -2, SMILES CC(=O)N[C@H]1[C@@H](OP(=O)([O-])OP(=O)([O-])OCCC(C)CC/C=C(/C)CC/C=C(/C)CC/C=C(/C)CC/C=C(/C)CC/C=C(/C)CC/C=C(/C)CC/C=C(/C)CC/C=C(/C)CC/C=C(/C)CC/C=C(/C)CC/C=C(/C)CC/C=C(/C)CC/C=C(\C)CC/C=C(\C)CCC=C(C)C)O[C@H](CO)[C@@H](O[C@@H]2O[C@H](CO)[C@@H](O[C@@H]3O[C@H](CO[C@H]4O[C@H](CO[C@H]5O[C@H](CO)[C@@H](O)[C@H](O)[C@@H]5O)[C@@H](O)[C@H](O[C@H]5O[C@H](CO)[C@@H](O)[C@H](O)[C@@H]5O[C@H]5O[C@H](CO)[C@@H](O)[C@H](O)[C@@H]5O)[C@H]4O)[C@@H](O)[C@H](O[C@H]4O[C@H](CO)[C@@H](O)[C@H](O)[C@@H]4O[C@H]4O[C@H](CO)[C@@H](O)[C@H](O)[C@@H]4O[C@H]4O[C@H](CO)[C@@H](O)[C@H](O)[C@@H]4O)[C@@H]3O)[C@@H](O)[C@H]2NC(C)=O)[C@@H]1O
- a dolichyl beta-D-mannosyl phosphate (MNXM733599; metacycM:CPD-171), C86H142O9P, charge -1, SMILES CC(C)=CCC/C(C)=C/CC/C(C)=C/CC/C(C)=C\CC/C(C)=C\CC/C(C)=C\CC/C(C)=C\CC/C(C)=C\CC/C(C)=C\CC/C(C)=C\CC/C(C)=C\CC/C(C)=C\CC/C(C)=C\CC/C(C)=C\CC/C(C)=C\CCC(C)CCOP(=O)([O-])O[C@@H]1O[C@H](CO)[C@@H](O)[C@H](O)[C@@H]1O
- CPD-5168 (MNXM1370959; seedM:cpd24561), C150H248N2O62P2, charge -2, SMILES CC(=O)N[C@H]1[C@H](O[C@H]2[C@H](O)[C@@H](NC(C)=O)[C@@H](OP(=O)([O-])OP(=O)([O-])OCCC(C)CC/C=C(/C)CC/C=C(/C)CC/C=C(/C)CC/C=C(/C)CC/C=C(/C)CC/C=C(/C)CC/C=C(/C)CC/C=C(/C)CC/C=C(/C)CC/C=C(/C)CC/C=C(/C)CC/C=C(/C)CC/C=C(\C)CC/C=C(\C)CCC=C(C)C)O[C@@H]2CO)O[C@H](CO)[C@@H](O[C@@H]2O[C@H](CO[C@H]3O[C@H](CO[C@H]4O[C@H](CO)[C@@H](O)[C@H](O)[C@@H]4O[C@H]4O[C@H](CO)[C@@H](O)[C@H](O)[C@H]4O)[C@@H](O)[C@H](O[C@H]4O[C@H](CO)[C@@H](O)[C@H](O)[C@@H]4O[C@@H]4O[C@H](CO)[C@@H](O)[C@H](O)[C@@H]4O)[C@@H]3O)[C@@H](O)[C@H](O[C@H]3O[C@@H](CO)[C@@H](O)[C@H](O)[C@@H]3O[C@H]3O[C@H](CO)[C@@H](O)[C@H](O)[C@@H]3O[C@H]3O[C@H](CO)[C@@H](O)[C@H](O)[C@@H]3O)[C@@H]2O)[C@@H]1O
- H(+) (MNXM1; mnx:PROTON), H, charge 1, SMILES [H+]
- C80 dolichol phosphate (MNXM731232; metacycM:CPD-17833), C80H131O4P, charge -2, SMILES CC(C)=CCC/C(C)=C/CC/C(C)=C/CC/C(C)=C\CC/C(C)=C\CC/C(C)=C\CC/C(C)=C\CC/C(C)=C\CC/C(C)=C\CC/C(C)=C\CC/C(C)=C\CC/C(C)=C\CC/C(C)=C\CC/C(C)=C\CC/C(C)=C\CCC(C)CCOP(=O)([O-])[O-]
EC numbers: 2.4.1.261 (dolichyl-P-Man:Man8GlcNAc2-PP-dolichol alpha-1,2-mannosyltransferase)

The same reaction in each source database:
- ModelSEED rxn24093 (ALG9 mannosyltransferase; ALG9; ALG9 alpha1,2 mannosyltransferase; Dol-P-Man:Man8GlcNAc2-PP-Dol alpha-1,2-mannosyltransferase; RXN-5469.c; dolichylphosphomannose-dependent ALG9 mannosyltransferase): CPD-171 + CPD-5167 = H+ + CPD-5168 + DOLICHOLP
- ModelSEED rxn24094 (ALG9 mannosyltransferase; ALG9; ALG9 alpha1,2 mannosyltransferase; Dol-P-Man:Man8GlcNAc2-PP-Dol alpha-1,2-mannosyltransferase; RXN-5469.r; dolichylphosphomannose-dependent ALG9 mannosyltransferase): CPD-171 + CPD-5167 = H+ + CPD-5168 + DOLICHOLP
